# glutathione:12(S)-HPETE oxidoreductase
KEGG reaction R13043

## Equation
2 Glutathione + 12(S)-HPETE <=> Glutathione disulfide + 12(S)-HETE + H2O

## Compounds
  H2O (C00001, H2O)
  Glutathione (C00051, C10H17N3O6S)
  Glutathione disulfide (C00127, C20H32N6O12S2)
  12(S)-HPETE (C05965, C20H32O4)
  12(S)-HETE (C14777, C20H32O3)

## Substrate-product pairs
  12(S)-HPETE / 12(S)-HETE (RC00982)

## Pathways
  Arachidonic acid metabolism (map00590)

## Enzymes
  phospholipid-hydroperoxide glutathione peroxidase (EC 1.11.1.12)

## Orthologs
  phospholipid-hydroperoxide glutathione peroxidase (GPX4, K05361): human GPX4

## References
  Li C et al. Activation of Glutathione Peroxidase 4 as a Novel Anti-inflammatory Strategy. Front Pharmacol 9:1120 (2018) PMID:30337875
